BCL9L: pathway-derived functional interactions
Reactome functional interaction network. Organism: Homo sapiens.

BCL9L acts on [catalysis] H4C1.
BCL9L is acted on by [expression control] NR3C1.
BCL9L is functionally linked, without direction, to [same complex, shared input] ASH2L, CTNNB1, KMT2D, LEF1, MEN1, PYGO1, PYGO2, RBBP5, TCF7L2.
BCL9L is functionally linked, without direction, to [shared input] APC, BTRC, CTBP1.